# Methicillin-resistant Staphylococcus epidermidis (MRSE) infection
KEGG disease H01401
Category: Bacterial infectious disease

The genus Staphylococcus known as pathogen of human and other mammals causes various diseases ranging from minor skin infections to life-threatening bacteremia. The two major opportunistic pathogens in the Staphylococcus genus, Staphylococcus aureus and Staphylococcus epidermis, colonize a sizable portion of the human population. S. epidermidis as the predominant species is quite widespread throughout the cutaneous ecosystem, whereas S. aureus colonizes primarily on mucosal surfaces. Staphylococcal infections are commonly caused by S. aureus. However, the infections due to S. epidermidis and other coagulase-negative staphylococci have been also increasing. S. epidermidis is primarily associated with infections of implanted medical devices, such as prosthetic heart valves and joint prostheses.

Pathogens
* Staphylococcus epidermidis

Classification
* Human diseases in ICD-11 classification > 21 Symptoms, signs or clinical findings, not elsewhere classified > General symptoms, signs or clinical findings > Finding of microorganism resistant to antimicrobial drugs > MG51  Finding of gram positive bacteria resistant to antimicrobial drugs
* Genome-based classification of infectious diseases > Bacterial infections > Infections caused by Gram-positive bacteria

Cross-references
* ICD-11: MG51.Y

References
* Gill SR et al. Insights on evolution of virulence and resistance from the complete genome analysis of an early methicillin-resistant Staphylococcus aureus strain and a biofilm-producing methicillin-resistant Staphylococcus epidermidis strain. J Bacteriol 187:2426-38 (2005) doi:10.1128/JB.187.7.2426-2438.2005
* Nomura K et al. Drug susceptibility and clonality of methicillin-resistant Staphylococcus epidermidis in hospitalized patients with hematological malignancies. Ir J Med Sci 179:351-6 (2010) doi:10.1007/s11845-010-0481-7
